ModelSEED biochemistry: EC 3.9.1

6 reactions.

adenosinee 5'-phosphoramidase (rxn23019): H2O + Adenosine 5'-phosphoramidate => NH3 + AMP. EC 3.9.1.-; MetaCyc RXN-12584; Rhea 67916, 67917, 67918, 67919
RXN0-4121.c (rxn26070): H2O + GMP-N-epsilon-(N-alpha-acetyl lysine methyl ester) 5'-phosphoramidate => GMP + N-alpha-acetyl lysine methyl ester. EC 3.9.1.-; MetaCyc RXN0-4121; Rhea 33395, 33396, 33397, 33398
RXN0-4121.x (rxn37811): H2O + GMP-N-epsilon-(N-alpha-acetyl lysine methyl ester) 5'-phosphoramidate => GMP + N-alpha-acetyl lysine methyl ester. EC 3.9.1.-; MetaCyc RXN0-4121; Rhea 33395, 33396, 33397, 33398; obsolete duplicate of rxn26070
N-Phosphocreatine hydrolase (rxn01372): H2O + Phosphocreatine => Phosphate + Creatine. EC 3.9.1.1; dG'0 -9.8 +/- 0.1 kcal/mol (eQuilibrator); KEGG R01882; MetaCyc PHOSPHOAMIDASE-RXN; Rhea 12977, 12978, 12979, 12980; also called creatine phosphatase; phosphamide hydrolase; phosphoamidase
unnamed reaction (rxn46329): H2O + Protein-Arginine-Phosphates <=> Phosphate + Protein-L-Arginines. EC 3.9.1.2; MetaCyc RXN8J2-139
unnamed reaction (rxn43516): H2O + H+ + Protein-phospho-L-histidines <=> Phosphate + Protein-Histidines. EC 3.9.1.3; MetaCyc RXN-17132, RXN-17133